SAT1
Organism: Homo sapiens

Complexes listed under this subunit:
1. SAT1 x2 [PDB; PDB:2b4b, PDB:2fxf, PDB:2b5g, PDB:2b3u, PDB:2g3t, PDB:2jev, PDB:2f5i, PDB:2b4d]